Glycerophospholipid metabolism in Halorubrum lacusprofundi (strain ATCC 49239 / DSM 5036 / JCM 8891 / ACAM 34)

Class: Membrane lipid metabolism

Member: CDP-archaeol synthase, gene carS (Hlac_0350), UniProt B9LSA9, EC 2.7.7.67
  2,3-bis-O-(geranylgeranyl)-sn-glycerol 1-phosphate + CTP + H(+) = CDP-2,3-bis-O-(geranylgeranyl)-sn-glycerol + diphosphate [RHEA:25690]
  Cofactors: Mg(2+)
  Location: Cell membrane; Multi-pass membrane protein
  Evidence for the pathway: by sequence model
Member: Glycerol-1-phosphate dehydrogenase [NAD(P)+], gene egsA (Hlac_0655), UniProt B9LUA0, EC 1.1.1.261
  sn-glycerol 1-phosphate + NAD(+) = dihydroxyacetone phosphate + NADH + H(+) [RHEA:21412]
  sn-glycerol 1-phosphate + NADP(+) = dihydroxyacetone phosphate + NADPH + H(+) [RHEA:21416]
  Cofactors: Zn(2+)
  Location: Cytoplasm
  Evidence for the pathway: by sequence model
